A mathematical model
Converted automatically from a diagram. The converter did not recognize some arrows, so a reaction below may stand for an inhibition or another kind of link.


Species
- ULK2: symbol species_0; initial 0; UniProt Q8IYT8 ULK2
- d2646: symbol species_1; initial 0
- ATG13: symbol species_2; initial 0; Ensembl ENSG00000175224
- Endoplasmic Reticulum: symbol species_3; initial 0
- ATG5: symbol species_4; initial 0; UniProt Q9H1Y0 ATG5
- ATG12: symbol species_5; initial 0; UniProt O94817 ATG12
- ATG5: symbol species_6; initial 0; UniProt Q9H1Y0 ATG5
- Autolysosome: symbol species_7; initial 0
- ATG3: symbol species_8; initial 0; UniProt Q9NT62 ATG3
- ac27b: symbol species_9; initial 0
- b392b: symbol species_10; initial 0
- nsp567: symbol species_11; initial 0
- e7545: symbol species_12; initial 0
- ATG13: symbol species_13; initial 0; UniProt O75143 ATG13
- PE: symbol species_14; initial 0; CHEBI:16038
- Autophagosome: symbol species_15; initial 0
- ULK1: symbol species_16; initial 0; UniProt O75385 ULK1
- MTOR: symbol species_17; initial 0; UniProt P42345 MTOR
- LC3: symbol species_18; initial 0; UniProt Q9H492 MAP1LC3A
- PE: symbol species_19; initial 0; CHEBI:16038
- ZFYVE1: symbol species_20; initial 0; UniProt Q9HBF4 ZFYVE1
- ULK2: symbol species_21; initial 0; UniProt Q8IYT8 ULK2
- ATG12: symbol species_22; initial 0; UniProt O94817 ATG12
- BECN1: symbol species_23; initial 0; UniProt Q14457 BECN1. beclin 1
- a61b2: symbol species_24; initial 0
- ATG7: symbol species_25; initial 0; UniProt O95352 ATG7
- RB1CC1: symbol species_26; initial 0; UniProt Q8TDY2 RB1CC1. FIP200
- PIK3R4: symbol species_27; initial 0; UniProt Q99570 PIK3R4. VPS15
- ATG10: symbol species_28; initial 0; UniProt Q9H0Y0 ATG10
- EDEMosome: symbol species_29; initial 0
- ATG7: symbol species_30; initial 0; UniProt O95352 ATG7
- ATG16L1: symbol species_31; initial 0; UniProt Q676U5 ATG16L1
- ATG4A: symbol species_32; initial 0; UniProt Q8WYN0 ATG4A
- autophagy
initiation
complex: symbol species_33; initial 0
- PIK3C3: symbol species_34; initial 0; UniProt Q8NEB9 PIK3C3. VPS34
- ATG16L2: symbol species_35; initial 0; UniProt Q8NAA4 ATG16L2
- ATG16L1: symbol species_36; initial 0; UniProt Q676U5 ATG16L1
- Lysozome: symbol species_37; initial 0
- e453d: symbol species_38; initial 0
- WIPI1: symbol species_39; initial 0; UniProt Q5MNZ9 WIPI1
- ATG12: symbol species_40; initial 0; UniProt O94817 ATG12
- nsp6: symbol species_41; initial 0
- DMV 
double membrane 
vesicle: symbol species_42; initial 0
- LC3: symbol species_43; initial 0; UniProt Q9H492 MAP1LC3A
- nsp567: symbol species_44; initial 0
- nsp6: symbol species_45; initial 0
- ATG5: symbol species_46; initial 0; UniProt Q9H1Y0 ATG5
- ATG16L2: symbol species_47; initial 0; UniProt Q8NAA4 ATG16L2
- PRRSV
virus protein
virus type/species

Phosphorylation: symbol species_48; initial 0
- b35a3: symbol species_49; initial 0
- ULK1: symbol species_50; initial 0; UniProt O75385 ULK1
- a2002: symbol species_51; initial 0
- b2eb5: symbol species_52; initial 0
- fccb6: symbol species_53; initial 0
- ac403: symbol species_54; initial 0

Reactions
1. id1d777c00 (biochemical reaction): Endoplasmic Reticulum => EDEMosome
2. f1056 (biochemical reaction): e7545 => b392b
3. id26b440cd (biochemical reaction): EDEMosome => DMV 
double membrane 
vesicle
4. id7b795d10 (biochemical reaction): LC3 (species_43) + PE (species_14) => b35a3
   catalyst: b392b
5. idceed974e (biochemical reaction): Autophagosome + Lysozome => Autolysosome
   complete inhibitor: b2eb5
   PMID 24991833
6. id4f4ebe11: autophagy
initiation
complex => ac27b
   stimulator: d2646
7. id8d83e948: a61b2 => Autophagosome
8. a613c (biochemical reaction): ATG12 (species_22) + ATG5 (species_46) => a2002
   catalyst: e453d
9. idbfaf590f (biochemical reaction): autophagy
initiation
complex => fccb6
   catalyst: MTOR
10. id3266321 (biochemical reaction): ac27b => ZFYVE1
11. f0c56 (biochemical reaction): a2002 + ac403 => e7545
12. id5a4fd155 (biochemical reaction): MTOR => MTOR

This is WP4863 (SBML model, repository wikipathways/SARS-CoV-2-WikiPathways).

Publication: PMID 31226023

This pathway describes the induction and modulation of the human autophagy system during human coronavirus infection. The information is based on the review of Fung and Liu [10.1146/annurev-micro-020518-115759]. Autophagy is usually a stress mediated defense mechanism and can protect against pathogen infection. On the other hand it is known from several viruses that they can hijack the cellular autophagy system for proliferation [10.1074/jbc.M306124200]. For human coronaviruses it is presumed that coronaviruses stimulate the initiation of autophagy due to infection initiated stress for which PIK3R4 (VPS15), PIK3C3 (VPS34) and BECN1 (beclin1) are key proteins. Additionally, nsp6 (and nsp567 from other virus species than SARS-CoV) inhibit maturation of autolysosomes. Nsp6 is involved in the formation of double membrane vesicles and therefore has side effects on the formation of normal cellular vesicles [10.4161/auto.29309].
[LINE:idc0f60255] Curved connections are not supported. [ARROW:e7260] Curved connections are not supported. [LINE:bad7c] Curved connections are not supported. [LINE:d6f7b] Curved connections are not supported. [STIMULATION:id8d83e948] Invalid interaction type. [STIMULATION:id4f4ebe11] Invalid interaction type. [Endoplasmic Reticulum:ceb35] Shape can not be part of reaction. Tranforming to Unknown [Lysozome:b5087] Shape can not be part of reaction. Tranforming to Unknown [Autolysosome:c2baf] Shape can not be part of reaction. Tranforming to Unknown [EDEMosome:c4176] Shape can not be part of reaction. Tranforming to Unknown [DMV double membrane vesicle:e5087] Shape can not be part of reaction. Tranforming to Unknown [Autophagosome:e8965] Shape can not be part of reaction. Tranforming to Unknown [P:a6c95] OVAL cannot be part of a complex. Skipping. [Legend:cc893] RECTANGLE cannot be part of a complex. Skipping. [ReducedPhysicalStimulationReaction:id4f4ebe11] Reaction should contain only one reactant and one product. [Complex:adbfb] Empty element is invalid